Reaction: ATP + H2O + Glutamine + (CN,aq)Cobyrinate c-monoamide <-> ADP + Phosphate + Glutamate + (CN,aq)Cobyrinate a,c-diamide (SABIO-RK)
MetaNetX Reaction: MNXR172536

Pseudomonas denitrificans: hydrogenobyrinic acid a,c-diamide synthase (glutamine-hydrolysing) (EC 6.3.5.9), cobB (P21632). Source: Purification and characterization of cobyrinic acid a,c-diamide synthase from Pseudomonas denitrificans (PMID 2172209).
  - ATP + (CN,aq)Cobyrinate c-monoamide + Glutamine + H2O => Phosphate + (CN,aq)Cobyrinate a,c-diamide + ADP + Glutamate; cofactor Mg2+; recombinant; pH 7.6, 30 °C; concentration(Glutamine) 0.002 M, Vmax 6.417e-08 mol s^-1 g^-1, concentration(ATP) 0.002 M, concentration(Mg2+) 0.005 M, Km((CN,aq)Cobyrinate c-monoamide) 7.1e-05 M